Subunit: GNAI3
Organism: Homo sapiens

Complexes listed under this subunit:
GNAI3, RGS2 [PDB; PDB:2v4z]
RGS10, GNAI3 [PDB; PDB:2ihb]
GNAI3 x2, RGS8 x2 [PDB; PDB:2ode]
GNAI3 x4, TRPC5 x4 [PDB; PDB:8gvx, PDB:7x6i]